Organism: Homo sapiens

Regulation collected from pathway and interaction resources:
GDF5 (Growth/differentiation factor 5) activates [this complex] [CellChatDB, CellPhoneDB, ICELLNET, KEGG-MEDICUS; PMID 26893264, 22710174, 27481709]
BMP2 (Bone morphogenetic protein 2) activates [this complex] [CellChatDB, CellPhoneDB, ICELLNET, KEGG-MEDICUS; PMID 26893264, 18436533]
BMP4 (Bone morphogenetic protein 4) activates [this complex] [CellChatDB, CellPhoneDB, ICELLNET, KEGG-MEDICUS; PMID 26893264, 18436533]
BMP5 (Bone morphogenetic protein 5) activates [this complex] [CellChatDB, CellPhoneDB, ICELLNET, KEGG-MEDICUS; PMID 26893264, 27481709]
BMP6 (Bone morphogenetic protein 6) activates [this complex] [CellChatDB, CellPhoneDB, ICELLNET, KEGG-MEDICUS; PMID 26893264, 27481709]
BMP7 (Bone morphogenetic protein 7) activates [this complex] [CellChatDB, CellPhoneDB, ICELLNET, KEGG-MEDICUS; PMID 26893264, 27481709]
BMP8A (Bone morphogenetic protein 8A) activates [this complex] [CellChatDB, CellPhoneDB, ICELLNET, KEGG-MEDICUS; PMID 26893264, 27481709]
BMP8B (Bone morphogenetic protein 8B) activates [this complex] [CellChatDB, ICELLNET, KEGG-MEDICUS; PMID 26893264, 27481709]
GDF6 (Growth/differentiation factor 6) activates [this complex] [CellChatDB, CellPhoneDB, ICELLNET, KEGG-MEDICUS; PMID 26893264, 27481709]
GDF7 (Growth/differentiation factor 7) activates [this complex] [CellChatDB, CellPhoneDB, ICELLNET, KEGG-MEDICUS; PMID 26893264, 27481709]
Signalling regulators without a cited paper, each inhibits [this complex]: BAMBI [CellChatDB-cofactors]

Intercellular roles and location: cell surface, extracellular, intracellular, plasma membrane, plasma membrane transmembrane, receptor, transmembrane

Target: ACVR2A+BMPR1A
Identifier: complex of P27037_P36894